Class: ion channel

Ligands:
Approved drug: propofol (inhibitor, inhibition; human; @ 50 μM; PMID 40485107)
Gd3+ (inhibitor, inhibition; human; @ 30μM; PMID 20813920)
GsMTx-4 (inhibitor, inhibition; pIC50 5.3; human; PMID 28085630)
ruthenium red (inhibitor, inhibition; human; @ 30 μM; PMID 20813920)

Target: Piezo2
Family: Piezo channels
Genes: human PIEZO2; mouse Piezo2; rat Piezo2